Possible Homo sapiens genes, matched automatically to the figure's text: CBS, SQOR, CAT, MPST, ETHE1, TST, SUOX

Caption: H2S metabolic pathway. In the cytosol, cystathionine β-synthase (CBS) and cystathionine γ-lyase (CSE) convert homocysteine and cysteine to H2S; CBS is stimulated by S-adenosylmethionine (SAM) and inhibited by carbon monoxide/nitric monoxide (CO/NO), whereas CSE is activated by Ca2+/calmodulin (Ca2+/CaM). Cysteine aminotransferase (CAT) and 3-mercaptopyruvate sulfurtransferase (MPST) generate H2S via 3-mercaptopropionic acid (3-MPA) with reducing cofactors. H2S diffuses into the mitochondrion, where sulfide:quinone oxidoreductase (SQOR) is anchored to the inner mitochondrial membrane (IMM). SQOR oxidizes H2S and transfers electrons to the ubiquinone pool (Qred/Qox) adjacent to Complex III and Complex IV of the respiratory chain. The resulting persulfide is metabolized by persulfide dioxygenase (ETHE1) to sulfite (SO3 2-), by thiosulfate sulfurtransferase (TST) to thiosulfate (S2O3 2-) and ultimately by sulfite oxidase (SUOX) to sulfate (SO4 2-). H2S, hydrogen sulfide; SAM, S-adenosylmethionine; CO/NO, carbon monoxide/nitric monoxide; CBS, cystathionine β-synthase; CSE, cystathionine γ-lyase; Ca2+/CaM, calcium/calmodulin complex; CAT, cysteine aminotransferase; 3-MPA, 3-mercaptopropionic acid; MPST, 3-mercaptopyruvate sulfurtransferase; SQOR, sulfide:quinone oxidoreductase; Qred/Qox, oxidized/reduced ubiquinone; Complex III, ubiquinol-cytochrome c oxidoreductase; Complex IV, cytochrome c oxidase; ETHE1, persulfide dioxygenase; TST, thiosulfate sulfurtransferase; SUOX, sulfite oxidase; SO4 2-, sulfate; SO3 2-, sulfite; S2O3 2-, thiosulfate
Paper: SQOR as a metabolic rheostat of H2S: structure, redox homeostasis, and disease therapy. Ming-Hui Peng, et al. Front Cell Dev Biol. 2025;13(NA). PMC12589024, F1
Pathway figure: H2S metabolic pathway
